SFN
Type: protein
Organism: Homo sapiens
Identifier: P31947
Protein name: 14-3-3 protein sigma

Curated causal relations that act on it:
1. verteporfin (chemical) up-regulates the quantity of SFN by chemical activation.
  Evidence (PMID 27073720; Homo sapiens, KLE cell): Verteporfin increases the level of 14-3-3σ, which promotes the translocation of YAP from nucleus to cytoplasm.
2. JNK (protein family: MAPK8, MAPK9, MAPK10) down-regulates SFN by phosphorylation.
  Evidence (PMID 15071501; Homo sapiens; Ser residues in the reagion between alpha-helices 7 and 8, JNK3 is essential for apoptosis of hippocampal neurons): Here we demonstrate that activated jnk promotes bax translocation to mitochondria through phosphorylation of 14-3-3, a cytoplasmic anchor of bax. Phosphorylation of 14-3-3 led to dissociation of bax from this protein.Jnk phosphorylates 14-3-3zeta_ at ser-184 and 14-3-3sigma_ at ser-191
3. MAPK10 (Mitogen-activated protein kinase 10) down-regulates SFN by phosphorylation at Ser186 (FHYEIANsPEEAISL).
  Evidence (PMID 15071501; Homo sapiens; Ser residues in the reagion between alpha-helices 7 and 8, JNK3 is essential for apoptosis of hippocampal neurons): Here we demonstrate that activated jnk promotes bax translocation to mitochondria through phosphorylation of 14-3-3, a cytoplasmic anchor of bax. Phosphorylation of 14-3-3 led to dissociation of bax from this protein.Jnk phosphorylates 14-3-3zeta_ at ser-184 and 14-3-3sigma_ at ser-191
4. MAPK8 (Mitogen-activated protein kinase 8) down-regulates SFN by phosphorylation at Ser186 (FHYEIANsPEEAISL).
  Evidence (PMID 15071501; Homo sapiens; JNK1 and JNK2 are required for apoptosis of thymocites,Ser residues in the reagion between alpha-helices 7 and 8): Jnk phosphorylates 14-3-3zeta_ at ser-184 and 14-3-3sigma_ at ser-187.
5. MAPK9 (Mitogen-activated protein kinase 9) down-regulates SFN by phosphorylation at Ser186 (FHYEIANsPEEAISL).
  Evidence (PMID 15071501; Homo sapiens; JNK1 and JNK2 are required for apoptosis of thymocites,Ser residues in the reagion between alpha-helices 7 and 8): Jnk phosphorylates 14-3-3zeta_ at ser-184 and 14-3-3sigma_ at ser-189
6. TRIM25 (E3 ubiquitin/ISG15 ligase TRIM25) destabilizes SFN by ubiquitination.
  Evidence (PMID 12075357; Chlorocebus aethiops, COS-7 cell): Here we show that Efp is a RING-finger-dependent ubiquitin ligase (E3) that targets proteolysis of 14-3-3 sigma, a negative cell cycle regulator that causes G2 arrest.